emodepside
Canis lupus familiaris, Comparative Toxicogenomics Database, MeSH C468987

Interactions in context:
- ABCB1 protein affects the susceptibility to emodepside (PMID 25660379)
